Text mining of the figure suggests these Homo sapiens genes: PTEN, AKT1, AKT2, AKT3, GSK3A, GSK3B, PIK3CA, PIK3CB, PIK3CD, PIK3CG, PIK3R3, PIK3R4, PIK3R5, PIK3R6, PIK3R1, PIK3R2, MAP1B, DPYSL2, TUBD1, TUBE1, TUBA1A, TUBA1B, TUBA1C, TUBA3C, TUBA3D, TUBA3E, TUBA4A, TUBA8, TUBAL3, TUBB, TUBB1, TUBB2A, TUBB2B, TUBB3, TUBB4A, TUBB4B, TUBB6, TUBG1, TUBG2

Caption: Parthenolide promotes axon growth by counteracting PI3K/AKT-mediated tubulin detyrosination.Hyper-IL-6 or genetic depletion of PTEN (PTEN ko) activate the PI3K/AKT signaling pathway and promote axon regeneration. Additionally, PI3K/AKT acts on microtubules (MT) in growth cones and negatively affects MT dynamics, which decelerates axon elongation. This effect can be reversed by parthenolide or its water-soluble prodrug DMAPT. AKT-mediated GSK3 inhibition has different effects on MTs. The increase of CRMP2 activity promotes MT polymerization and axon growth. On the other hand, the decrease of MAP1B activity enhances tubulin detyrosination (enzymatic removal of C-terminal tyrosine from α-tubulin subunit) and reduces MT dynamics. Parthenolide can inhibit detyrosination independently of MAP1B, reversing this limitation of PI3K/AKT-mediated axon growth. Created with Microsoft PowerPoint. CRMP2: Collapsin response mediator protein 2; DMAPT: dimethylamino parthenolide; GSK3: glycogen synthase kinase 3; hIL-6: hyper-IL-6; MAP1B: microtubule associated protein 1B; MT: microtubules; PI3K/AKT: PI3 kinase/protein kinase B; PTEN: phosphatase and tensin homolog
Paper: Inhibition of tubulin detyrosination: a novel strategy to promote central nervous system regeneration. Charlotte Zeitler, et al. Neural Regen Res. 2024 Dec;19(12). PMC11168501, F1
Pathway figure: Parthenolide promotes axon growth by counteracting PI3K/AKT-mediated tubulin detyrosination
